MNXR150533: hexadecanoic acid:fatty acid omega-hydroxylase

Reaction: hexadecanoate + [Reduced NADPH---hemoprotein reductase] + O2 = 16-hydroxyhexadecanoate + [Oxidized NADPH---hemoprotein reductase] + H2O
Not balanced or not checked.
Compounds:
- hexadecanoate (MNXM108; chebi:7896), C16H31O2, charge -1, SMILES CCCCCCCCCCCCCCCC(=O)[O-]
- [Reduced NADPH---hemoprotein reductase] (MNXM728239; keggC:C03024)
- O2 (MNXM735438; chebi:15379), O2, charge 0, SMILES O=O
- 16-hydroxyhexadecanoate (MNXM2459; chebi:55329), C16H31O3, charge -1, SMILES O=C([O-])CCCCCCCCCCCCCCCO
- [Oxidized NADPH---hemoprotein reductase] (MNXM729103; keggC:C03161)
- H2O (WATER; mnx:WATER), H2O, charge 0, SMILES [H]O[H]
EC numbers: 1.14.-.-; 1.14.14.80 (long-chain fatty acid omega-monooxygenase)

The same reaction in each source database:
- KEGG R09451 (hexadecanoic acid:fatty acid omega-hydroxylase): Hexadecanoic acid + [Reduced NADPH---hemoprotein reductase] + Oxygen <=> 16-Hydroxypalmitate + [Oxidized NADPH---hemoprotein reductase] + H2O
